# mmu-miR-1950

Organism: Mus musculus
Source: miRTarBase
Content: experimentally tested microRNA to target interactions; genes are those of the organism named

Weak evidence from HITS-CLIP, PMID 19536157 (1):
Rcan2

Weak evidence from HITS-CLIP, PMID 21258322 (12):
- Adat1 (adenosine deaminase, tRNA-specific 1)
- Cass4 (Cas scaffolding protein family member 4)
- Cnga3 (cyclic nucleotide gated channel alpha 3)
- Colec12 (collectin sub-family member 12)
- Hemk2 (HemK methyltransferase 2, ETF1 glutamine and histone H4 lysine)
- Intu (inturned planar cell polarity protein)
- Plekhh1 (pleckstrin homology, MyTH4 and FERM domain containing H1)
- Slc7a14 (solute carrier family 7 (cationic amino acid transporter, y+ system), member 14)
- Sppl2a (signal peptide peptidase like 2A)
- Tmem151a (transmembrane protein 151A)
- Utp23 (UTP23 small subunit processome component)
- Zscan12 (zinc finger and SCAN domain containing 12)

Weak evidence from HITS-CLIP, PMID 23142080 (4):
Lmo7, Tgm5, Bcas2, Chml

Weak evidence from HITS-CLIP, PMID 23597149 (2):
Trpm3, Ube2v2

Weak evidence from HITS-CLIP, PMID 25083871 (4):
- Miso1 (mitochondrial inner membrane subdomain organizer 1)
- Mkx (mohawk homeobox)
- Rrad (Ras-related associated with diabetes)
- Ywhaz (tyrosine 3-monooxygenase/tryptophan 5-monooxygenase activation protein, zeta polypeptide)
